Candidate Homo sapiens genes, from OCR of the figure and alias matching: BCR, CD40, CD19, CD79A, CD79B, TRAF6, TRAF3, SYK, LYN, TRAF2, PDK1, BTK, RICTOR, DEPTOR, MTOR, RELA, RELB, TSC1, TSC2, RHEB, CAT, EIF4E, MYD88, TLR9, TLR7

Caption: B cell signaling is integrated downstream of activating receptors to regulated B cell‐specific cellular functions and B cell fate decisions. Receptor engagement activates B cells, triggering multiple signaling pathways such as the canonical (NF‐κB1) and non‐canonical (NF‐κB2) NF‐κB pathways, along with MAP kinase pathways, which support gene expression and cell survival. B cell receptor (BCR) signaling also promotes gene expression, proliferation, and survival. Additionally, the activation of the mTOR signaling pathway, involving mTORC1 and mTORC2 complexes, facilitates protein synthesis, cell growth, and differentiation. Proteins associated with each signaling pathway are depicted in the figure. Examples of activating receptors are shown, with phosphorylation of specific intermediates highlighted in yellow, including the phosphorylated residues. Arrows indicate cross‐talk between different pathways, with the scheme primarily focusing on the activation of the PI3K/AKT/mTOR pathway
Paper: Signaling Activation and Modulation in Extrafollicular B Cell Responses. Julian Staniek, et al. Immunol Rev. 2025 Feb 07;330(1). PMC11803499, F2
Pathway figure: B cell signaling is integrated downstream of activating receptors to regulated B cell‐specific cellular functions and B cell fate decisions
